Caption: Flow of glucose and xylose carbon via central metabolic pathways in Escherichia coli. NADPH is generated via pentose phosphate (PP) pathway, tricarboxyic acid (TCA) cycle and membrane bound trans-hydrogenase. Xylose enters PP pathway at X5P step thus bypassing the NADP+ reducing steps catalyzed by glucose-6-phosphate dehydrogenase and 6-phosphogluconate dehydrogenase which are encoded by zwf and gnd, respectively. In Δpgi strain, pyr is generated via channeling of Gly-3-P and F-6-P from PP to Embden-Meyerhof-Paranas (EMP) pathway. Connecting intermediates are indicated with thin broken lines. Abbreviations are as follow: G-6-P, glucose-6-phosphate; X-5-P, xylulose-5-phosphate; gly-3-P, glyceraldehyde-3-phosphate; F-6-P, fructose-6-phosphate; PEP, phosphoenolpyruvate; Pyr, pyruvate; OAA, oxaloacetic acid
Paper: Deletion of pgi gene in E. coli increases tolerance to furfural and 5-hydroxymethyl furfural in media containing glucose–xylose mixture. Syed Bilal Jilani, et al. Microb Cell Fact. 2020;19:153. PMC7389444, F1
Pathway figure: Flow of glucose and xylose carbon via central metabolic pathways in Escherichia coli
